Reactions and enzymes of one metabolic pathway
- pyruvate decarboxylase (EC 4.1.1.1) [Arabidopsis thaliana PDC1, PDC2, PDC3, PDC4]; benzoylformate decarboxylase (EC 4.1.1.7); branched-chain-2-oxoacid decarboxylase (EC 4.1.1.72) [Saccharomyces cerevisiae S288C ARO10, PDC1, PDC5, PDC6, THI3]; indolepyruvate decarboxylase (EC 4.1.1.74) [Saccharomyces cerevisiae S288C ARO10, PDC1, PDC5, PDC6]; phosphonopyruvate decarboxylase (EC 4.1.1.82): pyruvic acid = acetaldehyde + CO2
   note: TPP-dependent enzymatic reaction (see R00014+R00755); natural substrates
   ids: KEGG R00224; MetaCyc RXN-6161; SABIO-RK 596; BRENDA BS1601
Gene names in square brackets are Swiss-Prot proteins with that EC number.

Pathway: acetaldehyde biosynthesis II (MetaCyc pathway; reactions matched in BKMS-react)